# acyl-CoA carboxylase subunit beta
KEGG ortholog K01970
Symbol: accD2
EC: 6.4.1.-

Functional classification:
KEGG Orthology (KO) > Not Included in Pathway or Brite > Unclassified: metabolism > Enzymes with EC numbers

Genes in model organisms:
Mycobacterium tuberculosis H37Rv: accD2

Cross-references:
COG: COG4799
